Organism: Homo sapiens

Ligands in cell-cell communication lists:
WNT1 (Proto-oncogene Wnt-1): listed by CellPhoneDB v5; Signaling by WNT; ligand-receptor; PMID 24532711
WNT11 (Protein Wnt-11): listed by CellPhoneDB v5; Signaling by WNT; ligand-receptor; PMID 24532711
WNT16 (Protein Wnt-16): listed by CellPhoneDB v5; Signaling by WNT; ligand-receptor; PMID 24532711
WNT2 (Protein Wnt-2): listed by CellPhoneDB v5; Signaling by WNT; ligand-receptor; PMID 24032637
WNT2B (Protein Wnt-2b): listed by CellPhoneDB v5; Signaling by WNT; ligand-receptor; PMID 24032637
WNT3 (Proto-oncogene Wnt-3): listed by CellPhoneDB v5; Signaling by WNT; ligand-receptor; PMID 24532711
WNT3A (Protein Wnt-3a): listed by CellPhoneDB v5; Signaling by WNT; ligand-receptor; PMID 24532711
WNT4 (Protein Wnt-4): listed by CellPhoneDB v5; Signaling by WNT; ligand-receptor; PMID 24532711
WNT5A (Protein Wnt-5a): listed by CellPhoneDB v5; Signaling by WNT; ligand-receptor; PMID 24532711
WNT5B (Protein Wnt-5b): listed by CellPhoneDB v5; Signaling by WNT; ligand-receptor; PMID 24532711
WNT6 (Protein Wnt-6): listed by CellPhoneDB v5; Signaling by WNT; ligand-receptor; PMID 24532711
WNT7A (Protein Wnt-7a): listed by CellPhoneDB v5; Signaling by WNT; ligand-receptor; PMID 24532711
WNT7B (Protein Wnt-7b): listed by CellPhoneDB v5; Signaling by WNT; ligand-receptor; PMID 24032637
WNT8A (Protein Wnt-8a): listed by CellPhoneDB v5; Signaling by WNT; ligand-receptor; PMID 24532711
WNT8B (Protein Wnt-8b): listed by CellPhoneDB v5; Signaling by WNT; ligand-receptor; PMID 24532711
WNT9A (Protein Wnt-9a): listed by CellPhoneDB v5; Signaling by WNT; ligand-receptor; PMID 24532711
WNT9B (Protein Wnt-9b): listed by CellPhoneDB v5; Signaling by WNT; ligand-receptor; PMID 24532711

Receptor: LRP6+FZD4